Pathway figure: Working model of hyperglycemia in DCM
Paper: Hyperglycemia promotes myocardial dysfunction via the ERS-MAPK10 signaling pathway in db/db mice. Ya-Wen Deng, et al. Lab Invest. 2022;102(11):1192-1202. PMC9588458, F7
Text mining of the figure suggests these Homo sapiens genes: ATF4, MAPK10, BCL2, BAX
Text mining of the figure suggests these Mus musculus genes: Atf4, Mapk10, Bcl2, Bax

Caption: Hyperglycemia leads to the reduced expression of SIRT1, and the downregulated SIRT1 is responsible for the activation of ERS. Meanwhile, ERS activation stimulates the overexpression of MAPK10 at the mRNA and protein levels, which is a key event in hyperglycemia-induced cardiac remodeling.
